Gluconeogenesis in Methylibium petroleiphilum (strain ATCC BAA-1232 / LMG 22953 / PM1)

Class: Carbohydrate biosynthesis

Member: Glucose-6-phosphate isomerase, gene pgi (Mpe_A3094), UniProt A2SKF8, EC 5.3.1.9
  alpha-D-glucose 6-phosphate = beta-D-fructose 6-phosphate [RHEA:11816]
  Location: Cytoplasm
  Evidence for the pathway: by sequence model
